csnk1a1 (ZFIN:ZDB-GENE-020419-19)
GO-CAM causal activity model. Organism: Danio rerio.

Annotated activities:
- csnk1a1 has ATP binding [curator inference: PMID 12210746]
- csnk1a1 acts causally upstream of or within protein phosphorylation [direct assay: PMID 12210746]
- csnk1a1 acts causally upstream of or within heart development [mutant phenotype: PMID 19652097]
- csnk1a1 acts causally upstream of or within peptidyl-serine phosphorylation [direct assay: PMID 12925738]
- csnk1a1 has protein kinase activity [direct assay: PMID 12210746]
- csnk1a1 has protein serine/threonine kinase activity [direct assay: PMID 12925738]
Other statements:
- csnk1a1 (located in cytoplasm) [direct assay: PMID 12210746]
- csnk1a1 (located in not nucleolus) [direct assay: PMID 12210746]
- csnk1a1 (located in nucleus) [direct assay: PMID 12210746]